Candidate Homo sapiens genes, from OCR of the figure and alias matching: GRIA1, NTRK2, DLG4, BDNF, MAP2K7, MAP2K1, MAP2K2, MAPK3, AKT1, AKT2, AKT3, MTOR, RPTOR, RPS6KB1, RPS6KB2, EIF4EBP1

Caption: Schematic diagram illustrating the proposed antidepressant mechanism of escitalopram in improving dexamethasone-induced impairment of neuroplasticity. Exposure to dexamethasone in cortical spheroids downregulated mTORC1 signaling, thereby impairing pathways essential for neuroplasticity. Activation of mTORC1 signaling promotes the synthesis of synaptic proteins PSD-95 and GluA1, as well as BDNF. Secreted BDNF interacts with its receptor TrkB, further activating mTORC1 signaling via PI3K/Akt and MEK/ERK1/2 pathways. Consequently, neuroplasticity is enhanced. In cortical spheroids modeling dexamethasone-induced neuroplasticity deficits, escitalopram enhanced neuroplasticity through activation of the mTORC1 signaling pathway. Abbreviation: Akt, protein kinase B; AMPA, α-amino-3-hydroxy-5-methylisoxazole-4-propionic acid; BDNF, brain-derived neurotrophic factor; ERK1/2, extracellular signal-regulated kinase 1/2; GluA1, AMPA receptor subunit GluA1; MEK, MAP/ERK1/2 kinase; mTORC1, mechanistic target of rapamycin complex 1; p70S6K, p70 ribosomal protein S6 kinase; PI3K, phosphatidyl inositol-3 kinase; PSD-95, postsynaptic density-95; TrkB, tropomyosin-related kinase B; 4E-BP1, eukaryotic translation initiation factor 4E (eIF4E)-binding protein 1. Original illustration created with BioRender (biorender.com)
Paper: Dexamethasone-induced 3D cortical spheroid model of stress-related neuroplasticity impairment. Mi Kyoung Seo, et al. Sci Rep. 2026;16(NA). PMC13219640, F4
Pathway figure: Schematic diagram illustrating the proposed antidepressant mechanism of escitalopram in improving dexamethasone-induced impairment of neuroplasticity
